Relations between molecules in a Homo sapiens pathway from PathBank.
These relations were computed from reaction records, so a cited paper may support only one of the underlying steps.

- AMD1 catalyses a step that precedes the step catalysed by SRM [PMID 2069720, 2460457, 8343131, 10029540, 11583147].
- Each of MAT2A, MAT2B catalyses a step that precedes the step catalysed by AMD1 [PMID 2460457, 9175157, 10029540, 10514445, 10644686, 11583147 and 1 more].
- ODC1 catalyses a step that precedes the step catalysed by SRM [PMID 2069720, 2317811, 2318872, 2730590, 8343131, 10623504].
- SRM catalyses a step that precedes the step catalysed by SMS [PMID 2069720, 2730590, 7546290, 8343131].
- Each of water, ATP, L-methionine is consumed under control of MAT2A, MAT2B.
- S-adenosyl-L-methionine is consumed under control of AMD1 [PMID 2460457].
- S-adenosylmethioninamine is consumed under control of SMS, SRM.
- L-ornithine is consumed under control of ODC1.
- spermidine is consumed under control of SMS.
- putrescine is consumed under control of SRM.
- Each of water, ATP, L-methionine is used to produce S-adenosyl-L-methionine, diphosphate(4-), phosphate(3-).
- S-adenosyl-L-methionine is used to produce S-adenosylmethioninamine.
- S-adenosylmethioninamine is used to produce 5'-S-methyl-5'-thioadenosine, spermidine, spermine.
- L-ornithine is used to produce putrescine.
- spermidine is used to produce 5'-S-methyl-5'-thioadenosine, spermine.
- putrescine is used to produce 5'-S-methyl-5'-thioadenosine, spermidine.
- AMD1 controls production of S-adenosylmethioninamine.
- Each of MAT2A, MAT2B controls production of S-adenosyl-L-methionine, diphosphate(4-), phosphate(3-).
- ODC1 controls production of putrescine.
- SMS controls production of spermine; 5'-S-methyl-5'-thioadenosine [PMID 2730590, 7546290].
- SRM controls production of spermidine; 5'-S-methyl-5'-thioadenosine [PMID 2069720, 2730590, 8343131].
- water reacts with ATP, L-methionine.
- ATP reacts with L-methionine.
- S-adenosylmethioninamine reacts with putrescine, spermidine.
- Found in complexes with one another: MAT2A, MAT2B [PMID 14681455, 25075345].

Genes (6): AMD1, MAT2A, MAT2B, ODC1, SMS, SRM
Small molecules (12): 5'-S-methyl-5'-thioadenosine; ATP; L-methionine; L-ornithine; S-adenosyl-L-methionine; S-adenosylmethioninamine; diphosphate(4-); phosphate(3-); putrescine; spermidine; spermine; water

Pathway: Spermidine and Spermine Biosynthesis